Organism: Clostridium sp. SS2/1
Source: RegPrecise 3
Regulator type: RNA regulatory element
Size: 2 genes in 2 operons
Method: comparative genomics reconstruction; positions are relative to the first gene's start codon

Regulated operons:
Operon thiC
  Element: GTAACTGAAATGGGA... at -246 (score 59.9)
  thiC (CLOSS21_02770): Thiamine biosynthesis protein ThiC
Operon thiD
  Element: TAAAAACAGGGAGCT... at -271 (score 56)
  thiD (CLOSS21_01710): Phosphomethylpyrimidine kinase (EC 2.7.4.7)

Regulon: TPP regulon
Biological process: Thiamine biosynthesis
Effector: Thiamine pyrophosphate
Regulator family: RF00059
Regulog: TPP - Clostridiaceae
